Chemoresistance in cancer stem cells
Role of p38 MAP kinase in cancer stem cells and metastasis. Sriya Kudaravalli, et al. Oncogene. 2022;41(23):3177-3185. PMC9166676, F4

Upon p38 activation, CSCs are maintained in a non-proliferating, quiescent state for long periods, thus escaping chemotherapies that target rapidly dividing cells. p38 regulates the expression of ALDHs, such as ALDH2, which detoxify the metabolites of chemotherapeutic agents, rendering them ineffective. The WNT/β-catenin signaling pathway, promoted by p38, mediates chemoresistance via the upregulation of ABC transporter pumps such as ABCC1, ABCG2, and MDR1, which remove chemotherapy agents from inside the cell. These ABC transporters are also directly upregulated by p38. Moreover, the Notch and NF-κB signaling axes promote self-renewal and inhibit apoptosis of CSCs even in the presence of chemotherapy drugs. The activity of NF-κB is stimulated by p38, and Notch activates p38. Additionally, p38 phosphorylates BCL-2, promoting apoptosis.

Possible Homo sapiens genes, matched automatically to the figure's text: ALDH2, ABCC1, CTNNB1, ABCG2, BMP1, DKK3, CDC42, BAX, TGFB2
Possible Mus musculus genes, matched automatically to the figure's text: Aldh2, Abcc1, oh, Bc1, Ctnnb1, Abcg2, Bmp1, Dkk3, Cdc42, Bax, Cd1
